Candidate Homo sapiens genes, from OCR of the figure and alias matching: TP53, CDKN1A, TGM2, BECN1, SQSTM1, ATG5, ATG12

Caption: Stress, in this case the depletion of growth supplements, induces autophagy and TP53-dependent expression of TGM2. TGM2 facilitates autophagic flux by promoting autophagic protein degradation and autolysosome clearance. Loss of TGM2 expression synergizes with loss of CDKN1A expression to promote malignant transformation of HMECs. Therefore, TGM2-mediated autophagy and CDKN1A-mediated cell cycle arrest are potentially two critical barriers in the TP53 pathway that prevent oncogenic transformation of HMECs.DOI: http://dx.doi.org/10.7554/eLife.07101.037
Paper: Transglutaminase 2 contributes to a TP53-induced autophagy program to prevent oncogenic transformation. Shi Yun Yeo, et al. eLife. 2016;5:e07101. PMC4798945, F7
Pathway figure: A model of the tumor suppressive functions of TGM2 in HMECTERT/ST/ER-RasV12 cells
